Kinetic measurements of one enzymatic reaction
Homo sapiens: beta-lactamase (EC 3.5.2.6), DPEP1 (P16444). Source: Beta-lactamase activity of purified and partially characterized human renal dipeptidase (PMID 6334084).
  - forward direction; tissue kidney; inhibited by Cilastatin; rate law Michaelis-Menten; pH 7.1, 35 °C; Km(2-Ethylthio-(6S,8R)hydroxyethylpeneme) 0.0024 ± 0.0002 M, Vmax 0.000285 ± 1.167e-05 mol s^-1 g^-1, concentration(2-Ethylthio-(6S,8R)hydroxyethylpeneme) 0.0005 to 0.003 M
  - forward direction; tissue kidney; inhibited by Cilastatin; rate law Competitive inhibition; pH 7.1, 35 °C; concentration(Cilastatin) 0 to 0.002 M, concentration(2-Ethylthio-(6S,8R)hydroxyethylpeneme) 0.0005 to 0.003 M, Ki(Cilastatin) 7e-07 ± 3e-08 M

Reaction: H2O + 2-Ethylthio-(6S,8R)hydroxyethylpeneme <-> Unknown (SABIO-RK)
MetaNetX Reaction: MNXR131573